Caption: The levels of sphingosine 1 phosphate and of ceramide in a given cell or tissue are the result of the activities of both biosynthetic and catabolic enzymes, and of a bidirectional flow of molecules between different subcellular locations. The generation of bioactive ceramide is mainly due to the hydrolysis of sphingomyelin by several sphingomyelinases, with different features and diverse subcellular locations, but catabolism of glycosphingolipids can also contribute to the pool of bioactive ceramide. In addition, dihydrosphingosine in the de novo biosynthetic pathway (not shown), as well as catabolic sphingosine, can be acylated by different ceramide synthases. Sphingosine 1 phosphate is mainly generated by the action of different sphingosine kinases in different cellular subcompartments. A major source of sphingosine for the synthesis of sphingosine 1 phosphate is ceramide cleavage by ceramidases. Hence, high levels of ceramide usually correspond to low levels of sphingosine 1 phosphate and vice versa (‘the sphingolipid rheostat’). In turn sphingosine 1 phosphate can be degraded by sphingosine 1 phosphate phosphatase or irreversibly cleaved by sphingosine 1-phosphate lyase. CDase, ceramidase; CerS, ceramide synthase; CGT, Ceramide galactosyltransferase; GalC, Galactosylceramidase; GBA, glucocerebrosidase; GCS, glucosylceramide synthase; SK, Sphingosine kinase; SMase, sphingomyelinase; SMS, sphingomyelin synthase; SPP, Sphingosine 1-phosphate phosphatase; SPGL1, Sphingosine 1-phosphate lyase
Paper: How do different cell populations orchestrate myelin regeneration?. Sara Grassi, et al. Biochem Soc Trans. 2025 Jun;53(3). PMC12312399, F2
Pathway figure: Metabolic pathways involved in the synthesis and degradation of the ‘sphingolipid rheostat’ mediators sphingosine 1 phosphate and ceramide
